Prenol-45n teichoic acid-alanine substituted (cpd15663) in ModelSEED biochemistry

formula C341H611N47O287P47, charge -47, mass 11410.0

Synonyms: 45(Alanyl-phosphoglyceryl)-N-Acetyl-beta-D-mannosaminyl-1,4-N-acetyl-D-glucosaminyldiphosphoundecaprenol

Formed in:
- 45 ATP + 45 D-Alanine + Prenol-45n teichoic acid <=> 45 PPi + 45 AMP + 45 H+ + Prenol-45n teichoic acid-alanine substituted (rxn10191, EC 6.1.1.13)
Consumed in:
- Prenol-45n teichoic acid-alanine substituted + Peptidoglycan polymer (n-1 subunits) <=> H+ + Undecaprenylphosphate + glycerol teichoic acid (n=45), linked, D-ala substituted (rxn10196, EC 3.6.3.40)